Possible Homo sapiens genes, matched automatically to the figure's text: MAPK11, MAPK9, MAPK1, MAPK3, MAPK8, MAPK10, MAPK13, MAPK12, NFKB2, REL, MAPK14, NLRP3, TLR4, VIL1, RELA, NFKB1, MAP2K3, RELB

Caption: Effect of CO on cellular inflammation pathways. CO has been implicated in the downregulation of inflammatory pathways. CO can inhibit the production of the proinflammatory cytokines (IL-1β, IL-6, TNF-α) and upregulate anti-inflammatory cytokine IL-10, through a mechanism dependent on activation of the MKK3/p38 MAPK pathway. Additionally, CO has been shown to modulate the trafficking and activation of Toll-like receptor-4 (TLR4) at the plasma membrane. CO has been proposed as an inhibitor of NOD-, leucine rich region- and pyrin domain-containing-3 (NLRP3) inflammasome activation, through the stabilization of mitochondria, leading to modulation of mitochondrial reactive oxygen species (mtROS) and inhibition of mtDNA release, key triggers for inflammasome activation under proinflammatory conditions.
Paper: Carbon monoxide in lung cell physiology and disease. Stefan W. Ryter, et al. Am J Physiol Cell Physiol. 2018 Feb 1;314(2):C211-C227. PMC5866434, Fig. 2
Pathway figure: Effect of CO on cellular inflammation pathways
